Transcription factor: XPC (XPC complex subunit, DNA damage recognition and repair factor)
Species: Homo sapiens
Database: OmniPath curated transcription factor targets

Targets, with the resources that list them (4):
- CASP2 (caspase 2): CollecTRI, TRRUST; PMID 22174370
- CPD (carboxypeptidase D): CollecTRI, TRRUST; PMID 12713809
- RNF111 (ring finger protein 111): CollecTRI, TRRUST; PMID 23751493
- KIN (Kin17 DNA and RNA binding protein): CollecTRI, TRRUST; PMID 12525703
